Pathway figure: Ying and Yang of Sphingosine-1-Phosphate Signalling within the Bone
Paper: The Ying and Yang of Sphingosine-1-Phosphate Signalling within the Bone. Kathryn Frost, et al. Int J Mol Sci. 2023 Apr;24(8):6935. PMC10139073, F3
Automatic matches of the figure's words to Homo sapiens gene names (unchecked): S1PR1, S1PR3, MT-CO2, S1PR2, GSK3B, CTNNB1, SPHK1

Caption: Osteoblast–Osteoclast Communication via S1P. S1P can act directly on osteoblasts via S1PR1/3 receptors to enhance osteoblast maturation and mineralisation []. S1PR1/3 also activates the ERK/p38 signalling pathway to enhance COX2 production [,]. COX2 then elicits the release of RANKL from osteoblasts to enhance osteoclastogenesis via p38-cfos-NFATc1 signalling []. RANK activation of osteoclasts by RANKL also upregulates SPHK1 expression and production, resulting in increased intracellular S1P, which inhibits p38. Inhibition of p38 causes a reduction in osteoclastogenesis, acting as a negative regulator of osteoclast maturation []. S1P released from osteoclasts increases extracellular S1P, which may act as a break on osteoclastogenesis through the S1PR2 receptor on osteoblasts, as S1PR2 acts to enhance the secretion of the RANKL decoy receptor osteoprotegerin (OPG) []. OPG acts to reduce further RANKL-mediated osteoclastogenesis through binding to RANKL. Created in Biorender.com.
